Pathway: polypeptide chain elongation
Organism: Oleidesulfovibrio alaskensis (strain ATCC BAA-1058 / DSM 17464 / G20) (Desulfovibrio alaskensis)

Class: Protein biosynthesis

Member: Elongation factor P, gene efp (Dde_1953), UniProt Q30ZZ6
  Location: Cytoplasm
  Function: Involved in peptide bond synthesis. Stimulates efficient translation and peptide-bond synthesis on native or reconstituted 70S ribosomes in vitro. Probably functions indirectly by altering the affinity of the ribosome for aminoacyl-tRNA, thus increasing their reactivity as acceptors for peptidyl transferase.
  Evidence for the pathway: by sequence model
